Ortholog: fructosyl amine oxidase (glucosone-forming)
KEGG ortholog K25952
Symbol: socD
EC: 1.5.3.25

[Functional classification]
- KEGG Orthology (KO) > Not Included in Pathway or Brite > Unclassified: metabolism > Enzymes with EC numbers
- Enzymes > 1. Oxidoreductases > 1.5  Acting on the CH-NH group of donors > 1.5.3  With oxygen as acceptor > 1.5.3.25  fructosyl amine oxidase (glucosone-forming)

[Cross-references]
- COG: COG0665

[References]
- Hirokawa K and Kajiyama N. Recombinant agrobacterium AgaE-like protein with fructosyl amino acid oxidase activity. Biosci Biotechnol Biochem 66:2323-9 (2002) doi:10.1271/bbb.66.2323
- Baek CH et al. Convergent evolution of Amadori opine catabolic systems in plasmids of Agrobacterium tumefaciens. J Bacteriol 185:513-24 (2003) doi:10.1128/JB.185.2.513-524.2003
